MNXR167422: reaction in the MetaNetX namespace

Reaction: reduced [NADPH--hemoprotein reductase] + testosterone + O2 = oxidized [NADPH--hemoprotein reductase] + 19-hydroxytestosterone + H2O
Not balanced or not checked.
Compounds:
- reduced [NADPH--hemoprotein reductase] (MNXM1090405; rheaG:11964)
- testosterone (MNXM1363892; chebi:17347), C19H28O2, charge 0, SMILES C[C@]12CC[C@H]3[C@@H](CCC4=CC(=O)CC[C@@]43C)[C@@H]1CC[C@@H]2O
- O2 (MNXM735438; chebi:15379), O2, charge 0, SMILES O=O
- oxidized [NADPH--hemoprotein reductase] (MNXM1090406; rheaG:11965)
- 19-hydroxytestosterone (MNXM1104220; chebi:798), C19H28O3, charge 0, SMILES C[C@]12CC[C@H]3[C@@H](CCC4=CC(=O)CC[C@@]43CO)[C@@H]1CC[C@@H]2O
- H2O (WATER; mnx:WATER), H2O, charge 0, SMILES [H]O[H]

The same reaction in each source database:
- Rhea 38179: testosterone + reduced [NADPH--hemoprotein reductase] + O2 = 19-hydroxytestosterone + oxidized [NADPH--hemoprotein reductase] + H2O + H(+)
